Compound: dUTP
KEGG compound C00460
Also called: 2'-Deoxyuridine 5'-triphosphate

[Properties]
- Formula: C9H15N2O14P3
- Exact mass: 467.9736
- Mol weight: 468.14

[Reactions]
- dUTP + Thioredoxin disulfide + H2O <=> UTP + Thioredoxin (R02023, EC 1.17.4.2)
- dUTP + H2O <=> dUMP + Diphosphate (R02100, EC 3.6.1.23, 3.6.1.-)
- dCTP + H2O <=> dUTP + Ammonia (R02325, EC 3.5.4.13)
- dUTP + H2O <=> dUDP + Orthophosphate (R02330, EC 3.6.1.39)
- ATP + dUDP <=> ADP + dUTP (R02331, EC 2.7.4.6)
- UTP + Formate <=> dUTP + CO2 + H2O (R11635, EC 1.1.98.6)

[Pathways]
- Pyrimidine metabolism (map00240)
- Metabolic pathways (map01100)
- Nucleotide metabolism (map01232)

[Modules]
- Deoxyribonucleotide biosynthesis, ADP/GDP/CDP/UDP => dATP/dGTP/dCTP/dUTP (M00053)
- Pyrimidine deoxyribonucleotide biosynthesis, UDP => dTTP (M00938)

[Classification]
- Compounds with biological roles > Nucleic acids > Nucleotides > Deoxyribonucleotides

[Cross-references]
- PubChem: 3744
- KNApSAcK: C00019636
- PDB-CCD: DUT[PDBj]
- NIKKAJI: J315.490D
